Data on one enzyme class from the literature (BRENDA) (part 3 of 22)

Reaction and mechanism:
- thioredoxin + NADP+ = thioredoxin disulfide + NADPH + H+ (2 conformations possible, termed FR and FO conformation, which differ in their fluorescence spectroscopic behaviour, their accessibility for inhibitors and in the efficiency of electron transfer to FAD, involving position 138 in the wild-type and the mutant C138S); Escherichia coli [Van den Berg 2001]
- thioredoxin + NADP+ = thioredoxin disulfide + NADPH + H+ (UV-light radical reduction mechanism); Cavia porcellus, Homo sapiens [Schallreuter 1986]
- thioredoxin + NADP+ = thioredoxin disulfide + NADPH + H+ (catalytic mechanism); Escherichia coli, Plasmodium falciparum [Williams 1976, Prongay 1989, Lennon 1996, Krnajski 2000, Veine 1998]
- thioredoxin + NADP+ = thioredoxin disulfide + NADPH + H+ (conformational change upon reduction wth NADPH or tris-(2-carboxyethyl)phosphine); Homo sapiens [Gorlatov 1999]
- thioredoxin + NADP+ = thioredoxin disulfide + NADPH + H+ (electron transfer in the enzyme complex of apoenzyme, FAD and thioredoxin with NADPH); Escherichia coli, Homo sapiens, Plasmodium falciparum [Wang 1996, Arner 1995, Gilberger 1997, Veine 1998, Van den Berg 2001]
- thioredoxin + NADP+ = thioredoxin disulfide + NADPH + H+ (inhibition mechanism); Homo sapiens, Escherichia coli [Schallreuter 1989c, O'Donnell 1985, Arner 1995]
- thioredoxin + NADP+ = thioredoxin disulfide + NADPH + H+ (oxidation-reduction cycle of thioredoxin); Escherichia coli, Plasmodium falciparum, Mycobacterium leprae [Pigiet 1977, Gleason 1990, Berglund 1975, Lennon 1996, Krnajski 2000, Wang 1998]
- thioredoxin + NADP+ = thioredoxin disulfide + NADPH + H+ (three-dimensional structure); Homo sapiens [Oblong 1993]

Natural substrates and products:
- EhTRXR and EhTRX41 could be assayed as a functional redox pair that, together with peroxiredoxin, mediates the NADPH-dependent reduction of hydrogen peroxide and tert-butyl hydroperoxide. It is proposed that this detoxifying system could be operative in vivo; Entamoeba histolytica [Arias 2007]
- HEK-293 cells overexpressing TrxR2 are more resistant to impairment of complex III bypassing function of TrxR2; Homo sapiens [Nalvarte 2004]
- NADPH thioredoxin reductase C functions as an electron donor to 2-Cys peroxiredoxin and transfers the reducing power from NADPH to the peroxiredoxin, which reduces peroxides in the cyanobacterium under oxidative stress; Thermosynechococcus vestitus [Sueoka 2009]
- NADPH-dependent thioredoxin reductase and 2-Cys peroxiredoxin system is suggested to be important for scavenging H2O2 independent of light-driven generation of reducing equivalents; Arabidopsis sp. [Stenbaek 2008]
- function of TRXR1 in the self-defense mechanism against self-generated oxidative stress; Homo sapiens [Kabuyama 2008]
- homozygous (-/-) knockout of Txnrd1 is embryonically lethal. No major effect of Txnrd1 hemizygosity and/or Se on male fertility and the viability of offspring; Mus musculus [Kiermayer 2007]
- homozygous (-/-) knockout of Txnrd2 is embryonically lethal. No major effect of Txnrd2 hemizygosity and/or Se on male fertility and the viability of offspring; Mus musculus [Kiermayer 2007]
- in addition, the enzyme exhibits NAD(P)H dependent oxidase activity, which generates hydrogen peroxide from molecular oxygen; Entamoeba histolytica [Arias 2012]
- mitochondrial respiratory chain and thioredoxin reductase regulate intermembrane Cu,Zn-superoxide dismutase activity; Rattus norvegicus [Inarrea 2007]
- plants of the ntra ntrb knockout mutant are viable and fertile, although with a wrinkled seed phenotype, slower plant growth, and pollen with reduced fitness. Neither cytosolic nor mitochondrial NADPH-dependent thioredoxin reductases are essential in plants; Arabidopsis thaliana [Reichheld 2007]
- ribonucleotide reductase, thioredoxin and thioredoxin reductase constitute a system necessary for the biosynthesis of deesoxyribonucleotides; Rattus norvegicus [Larsson 1973]
- the combination of thioredioxin and thioredoxin reductase revives the activity of glutathione reductase from both the cortex and nucleus of aged clear lenses. In cataract lenses (grade II and grade IV) there is a statistically significant recovery of glutathione reductase activity in the cortex, but not in the nucleus; Homo sapiens [Yan 2007]
- the enzyme can promote oxidative stress by redox cycling of paraquat: paraquat + O2 + NADPH + H+ --> paraquat radical + O2- radical + NADP+; Mus musculus [Gray 2007]
- the enzyme cannot use thioredoxin from Spirulina as an electron acceptor; Thermotoga maritima, Thermotoga maritima DSM 3109 [Yang 2010b]
- the yeast enzyme fails to reduce the human and Escherichia coli thioredoxin; Saccharomyces cerevisiae [Oliveira 2010]
- thioredoxin reductase is essential for formate dehydrogenase H production and for labelling the formate dehydrogenase H polypeptide with 75Se-selenite; Escherichia coli [Takahata 2008]
- thioredoxin reductase is essential for thiol/disulfide redox control and oxidative stress survival of the anaerobe Bacteroides fragilis; Bacteroides fragilis [Rocha 2007]
- NADPH + H+ + ubiquinone-10 -> NADP+ + ubiquinol-10 (HEK cells overexpressing TrxR1 reduce ubiquinone-10); Homo sapiens [Xia 2003]
- oxidized bacillithiol disulfide + NADH + H+ <=> reduced bacillithiol disulfide + NAD+; Staphylococcus aureus, Staphylococcus aureus NCTC 8325, Staphylococcus aureus PS 47 [Mikheyeva 2019]
- oxidized bacillithiol disulfide + NADPH + H+ <=> reduced bacillithiol disulfide + NADP+; Staphylococcus aureus, Staphylococcus aureus NCTC 8325, Staphylococcus aureus PS 47 [Mikheyeva 2019]
- protein-disulfide + NADPH + H+ -> protein-dithiol + NADP+ (the enzyme is involved in a thioredoxin like system with thioredoxin reductase (PH1426). The redox potential of the redox protein is similar to that of thioredoxin from Escherichia coli and lower than that of glutathione); Pyrococcus furiosus, Pyrococcus furiosus OT-3 [Kashima 2003]
- thioredoxin + NADP+ -> thioredoxin disulfide + NADPH; Escherichia coli, Rattus norvegicus, Homo sapiens [Grankvist 1982, Larsson 1973, Oblong 1993]
- thioredoxin + NADP+ -> thioredoxin disulfide + NADPH (defense against oxidative stress); Drosophila melanogaster [Missirlis 2002]
- thioredoxin + NADP+ -> thioredoxin disulfide + NADPH (detoxification of hydrogen peroxide, protection of the cell against oxidative damage); Plasmodium falciparum [Krnajski 2000]
- thioredoxin + NADP+ -> thioredoxin disulfide + NADPH (major anti-oxidant in keratinocytes, melanocytes, melanoma cells); Homo sapiens [Schallreuter 1989c]
- thioredoxin + NADP+ -> thioredoxin disulfide + NADPH (metabolic function of thioredoxin reductase-thioredoxin system: supplies reducing equivalents for a wide variety of acceptors, e.g. : ribonucleotide reductase, nonspecific protein disulfide reductase, methionine sulfoxide reductase, D-proline reductase); Escherichia coli [Williams 1976]
- thioredoxin + NADP+ -> thioredoxin disulfide + NADPH (radical reduction, prevention of cells from UV-generated free radical caused damage on the skin); Cavia porcellus, Homo sapiens [Schallreuter 1986]
- thioredoxin + NADP+ -> thioredoxin disulfide + NADPH (reduction of free radicals at the surface of the epidermis, enzyme may play a role in physiology of pancreatic beta-cells); Mus musculus [Grankvist 1982]
- thioredoxin + NADP+ -> thioredoxin disulfide + NADPH + H+; Thermosynechococcus vestitus, Drosophila melanogaster, Mus musculus, Rattus norvegicus, Caenorhabditis elegans, Anopheles gambiae, Entamoeba histolytica, Solanum lycopersicum [Sueoka 2009, Lacey 2008, Arias 2012, Dai 2011]
- thioredoxin + NADP+ -> thioredoxin disulfide + NADPH + H+ (the enzyme forms a redox system with protein-disulfide oxidoreductase PhRP (PH0178)); Pyrococcus horikoshii, Pyrococcus horikoshii DSM 12428 [Kashima 2003]
- thioredoxin + NADP+ <=> thioredoxin disulfide + NADPH + H+; Thermococcus onnurineus, Staphylococcus aureus, Staphylococcus aureus NCTC 8325, Staphylococcus aureus PS 47, Arabidopsis thaliana [Jung 2020, Mikheyeva 2019, Cejudo 2021]
- thioredoxin 1 + NADP+ + -> thioredoxin 1 disulfide + NADPH + H+; Saccharomyces cerevisiae [Oliveira 2010]
- thioredoxin 1 + NADP+ -> thioredoxin 1 disulfide + NADPH + H+ (TrxR2 prefers its endogenous substrate thioredocin 2 over thioredoxin 1 (10fold), whereas isoform TrxR1 efficiently reduces both thioredoxin 1 and thioredoxin 2); Homo sapiens [Rackham 2011]
- thioredoxin 2 + NADP+ -> thioredoxin 2 disulfide + NADPH + H+; Saccharomyces cerevisiae [Oliveira 2010]
- thioredoxin 2 + NADP+ -> thioredoxin 2 disulfide + NADPH + H+ (TrxR2 prefers its endogenous substrate thioredocin 2 over thioredoxin 1 (10fold), whereas isoform TrxR1 efficiently reduces both thioredoxin 1 and thioredoxin 2); Homo sapiens [Rackham 2011]
- thioredoxin 3 + NADP+ -> thioredoxin 3 disulfide + NADPH + H+; Saccharomyces cerevisiae [Oliveira 2010]
- thioredoxin disulfide + H2 -> thioredoxin; Thermococcus onnurineus [Jung 2020]
- thioredoxin disulfide + NADH + H+ -> thioredoxin + NAD+; Deinococcus radiophilus, Deinococcus radiophilus ATCC 27603 [Seo 2010]
- thioredoxin disulfide + NADPH + H+ -> thioredoxin + NADP+; Saccharomyces cerevisiae, Staphylococcus aureus, Arabidopsis thaliana, Mus musculus, Rattus norvegicus, Homo sapiens, Plasmodium berghei, Hordeum vulgare, Thermotoga maritima, Thermotoga maritima DSM 3109, Deinococcus radiophilus, Deinococcus radiophilus ATCC 27603, Methanosarcina acetivorans, Escherichia coli [Zhang 2009, Ballal 2010, Greetham 2009, Kirchsteiger 2009, Hondal 2011, Liu 2009, Damdimopoulou 2009, Singh 2009, Wagner 2010, Sorrentino 2011, Mandal 2010, Kapoor 2011, Snider 2010, Wulff 2011, Yuan 2010, Yang 2010b, Seo 2010, de Freitas 2011, McCarver 2014, Ren 2018, Cao 2020]
- thioredoxin disulfide + NADPH + H+ -> thioredoxin + NADP+ (the enzyme (TrxR) can use NADPH to reduce thioredoxin disulfide which passes the reducing equivalent to its downstream substrates involved in various biomedical events, such as ribonucleotide reductase for deoxyribonucleotide and DNA synthesis, or peroxiredoxins for counteracting oxidative stress); Homo sapiens [Ren 2018]
- thioredoxin disulfide + NADPH + H+ -> thioredoxin + NADP+ (the tandem system involving thioredoxin reductase and thioredoxin proves to be operative for reducing low molecular weight disulfides, including putative physiological substrates as cystine and oxidized trypanothione); Entamoeba histolytica [Arias 2008]
- thioredoxin disulfide + NADPH + H+ <=> thioredoxin + NADP+; Homo sapiens [Tibodeau 2009]
- thioredoxin disulfide + NADPH + H+ <=> thioredoxin + NADP+ (DmTrxR catalyzes the reversible transfer of reducing equivalents from NADPH to DmTrx-2. This process is consistent with the corresponding redox potentials and is essential for GSSG/GSH cycling in Drosophila melanogaster, which is deficient in glutathione reductase); Drosophila melanogaster [Cheng 2007]

Enzyme: EC 1.8.1.9: thioredoxin-disulfide reductase.
Protein:
- TXNRD1 (Q16881); Homo sapiens [Sohn 2007, Watson 2008, Selenius 2008, Sroka 2007, Rundloef 2007, Cunnea 2007, Dammeyer 2008, Fritz-Wolf 2007, Reyes 2008, Yoo 2007, Du 2009, Volonte 2009, Eriksson 2009, Lo 2009, Qin 2015, Wang 2013, Cao 2020]
- TXNRD1 (Q16881) (isoform TR1); Homo sapiens [Turanov 2010a]
- TXNRD1 (Q16881) (patients with rheumatoid arthritis); Homo sapiens [Kabuyama 2008]
- TXNRD1 (Q16881), TXNRD2 (Q9NNW7); Homo sapiens [Nalvarte 2004]
- Txnrd1 (Q9JMH6); Mus musculus [Bondareva 2007, Hintze 2007, Yoo 2007, Singh 2008]
- Txnrd1 (Q9JMH6) (3 isoforms TR1, TR2, TR3); Mus musculus [Sun 2001]
- Txnrd1 (Q9JMH6) (Kunming mice); Mus musculus [Zhang 2008b]
- Txnrd2 (Q9JLT4); Mus musculus [Eckenroth 2006, Biterova 2005, Geisberger 2007, Kameritsch 2021]
- Txnrd2 (Q9JLT4), Txnrd1 (Q9JMH6); Mus musculus [Kiermayer 2007, Soerensen 2008, Arner 2009]
- TXNRD2 (Q9NNW7) (cell line JPX9; 3 different isoforms TR1, TR2, TR3); Homo sapiens [Sun 2001]
- TXNRD3 (Q86VQ6); Homo sapiens [Matsuzaka 2005]
- TXNRD3 (Q86VQ6), TXNRD2 (Q9NNW7); Homo sapiens [Ren 2018]

References:
[Williams 1976] Williams, C.H. Flavin-containing dehydrogenases (1976), The Enzymes, 3rd Ed. (Boyer, P. D. , ed. ), 13, 89-173.
[Pigiet 1977] Pigiet, V.P.; Conley, R.R. Purification of thioredoxin, thioredoxin reductase, and glutathione reductase by affinity chromatography (1977), J. Biol. Chem., 252, 6367-6372.
[Gleason 1990] Gleason, F.K.; Lim, C.J.; Gerami-Nejad, M.; Fuchs, J.A. Characterization of Escherichia coli thioredoxins with altered active site residues (1990), Biochemistry, 29, 3701-3709.
[Schallreuter 1989c] Schallreuter, K.U.; Wood, J.M. The stereospecific suicide inhibition of human melanoma thioredoxin reductase by 13-cis-retinoic acid (1989), Biochem. Biophys. Res. Commun., 160, 573-579.
[Prongay 1989] Prongay, A.J.; Engelke, D.R.; Williams, C.H. Characterization of two active site mutations of thioredoxin reductase from Escherichia coli [published erratum appears in J Biol Chem 1989 Jul 15;264(20):12113] (1989), J. Biol. Chem., 264, 2656-2664.
[Schallreuter 1986] Schallreuter, K.U.; Wood, J.M. The role of thioredoxin reductase in the reduction of free radicals at the surface of the epidermis (1986), Biochem. Biophys. Res. Commun., 136, 630-637.
[O'Donnell 1985] O'Donnell, M.E.; Williams, C.H. Reaction of both active site thiols of reduced thioredoxin reductase with N-ethylmaleimide (1985), Biochemistry, 24, 7617-7621.
[Grankvist 1982] Grankvist, K.; Holmgren, A.; Luthman, M.; Täljedal, I.B. Thioredoxin and thioredoxin reductase in pancreatic islets may participate in diabetogenic free-radical production (1982), Biochem. Biophys. Res. Commun., 107, 1412-1418.
[Berglund 1975] Berglund, O.; Holmgren, A. Thioredoxin reductase-mediated hydrogen transfer from Escherichia coli thioredoxin-(SH)2 to phage T4 thioredoxin-S2 (1975), J. Biol. Chem., 250, 2778-2782.
[Larsson 1973] Larsson, A. Thioredoxin reductase from rat liver (1973), Eur. J. Biochem., 35, 346-349.
[Lennon 1996] Lennon, B.W.; Williams, C.H., Jr. Enzyme-monitored turnover of Escherichia coli thioredoxin reductase: insights for catalysis (1996), Biochemistry, 35, 4704-4712.
[Oblong 1993] Oblong, J.E.; Gasdaska, P.Y.; Sherrill, K.; Powis, G. Purification of human thioredoxin reductase: properties and characterization by absorption and circular dichroism spectroscopy (1993), Biochemistry, 32, 7271-7277.
[Wang 1996] Wang, P.F.; Veine, D.M.; Ahn, S.H.; Williams, C.H., Jr. A stable mixed disulfide between thioredoxin reductase and its substrate, thioredoxin: preparation and characterization (1996), Biochemistry, 35, 4812-4819.
[Krnajski 2000] Krnajski, Z.; Gilberger, T.W.; Walter, R.D.; Muller, S. Intersubunit interactions in Plasmodium falciparum thioredoxin reductase (2000), J. Biol. Chem., 275, 40874-40878.
[Arner 1995] Arner, E.S.J.; Bjoernstedt, M.; Holmgren, A. 1-Chloro-2,4-dinitrobenzene is an irreversible inhibitor of human thioredoxin reductase. Loss of thioredoxin disulfide reductase activity is accompanied by a large increase in NADPH oxidase activity (1995), J. Biol. Chem., 270, 3479-3482.
[Gilberger 1997] Gilberger, T.W.; Walter, R.D.; Muller, S. Identification and characterization of the functional amino acids at the active site of the large thioredoxin reductase from Plasmodium falciparum (1997), J. Biol. Chem., 272, 29584-29589.
[Sun 2001] Sun, Q.A.; Zappacosta, F.; Factor, V.M.; Wirth, P.J.; Hatfield, D.L.; Gladyshev, V.N. Heterogeneity within animal thioredoxin reductases. Evidence for alternative first exon splicing (2001), J. Biol. Chem., 276, 3106-3114.
[Veine 1998] Veine, D.M.; Mulrooney, S.B.; Wang, P.F.; Williams, C.H., Jr. Formation and properties of mixed disulfides between thioredoxin reductase from Escherichia coli and thioredoxin: evidence that cysteine-138 functions to initiate dithiol-disulfide interchange and to accept the reducing equivalent from reduced flavin (1998), Protein Sci., 7, 1441-1450.
[Van den Berg 2001] Van den Berg, P.A.W.; Mulrooney, S.B.; Gobets, B.; van Stokkum, I.H.M.; van Hoek, A.; Williams, C.H., Jr.; Visser, A.J.W.G. Exploring the conformational equilibrium of E. coli thioredoxin reductase: characterization of two catalytically important states by ultrafast flavin fluorescence spectroscopy (2001), Protein Sci., 10, 2037-2049.
[Missirlis 2002] Missirlis, F.; Ulschmid, J.K.; Hirosawa-Takamori, M.; Gronke, S.; Schafer, U.; Becker, K.; Phillips, J.P.; Jackle, H. Mitochondrial and cytoplasmic thioredoxin reductase variants encoded by a single Drosophila gene are both essential for viability (2002), J. Biol. Chem., 277, 11521-11526.
[Wang 1998] Wang, P.F.; Marcinkeviciene, J.; Williams, C.H., Jr.; Blanchard, J.S. Thioredoxin Reductase-Thioredoxin Fusion Enzyme from Mycobacterium leprae: Comparison with the Separately Expressed Thioredoxin Reductase (1998), Biochemistry, 37, 16378-16389.
[Gorlatov 1999] Gorlatov, S.N.; Stadtman, T.C. Human selenium-dependent thioredoxin reductase from HeLa cells: properties of forms with differing heparin affinities (1999), Arch. Biochem. Biophys., 369, 133-142.
[Nalvarte 2004] Nalvarte, I.; Damdimopoulos, A.E.; Spyrou, G. Human mitochondrial thioredoxin reductase reduces cytochrome c and confers resistance to complex III inhibition (2004), Free Radic. Biol. Med., 36, 1270-1278.
[Xia 2003] Xia, L.; Nordman, T.; Olsson, J.M.; Damdimopoulos, A.; Bjorkhem-Bergman, L.; Nalvarte, I.; Eriksson, L.C.; Arner, E.S.; Spyrou, G.; Bjornstedt, M. The mammalian cytosolic selenoenzyme thioredoxin reductase reduces ubiquinone. A novel mechanism for defense against oxidative stress (2003), J. Biol. Chem., 278, 2141-2146.
[Eckenroth 2006] Eckenroth, B.; Harris, K.; Turanov, A.A.; Gladyshev, V.N.; Raines, R.T.; Hondal, R.J. Semisynthesis and characterization of mammalian thioredoxin reductase (2006), Biochemistry, 45, 5158-5170.
[Gray 2007] Gray, J.P.; Heck, D.E.; Mishin, V.; Smith, P.J.; Hong, J.Y.; Thiruchelvam, M.; Cory-Slechta, D.A.; Laskin, D.L.; Laskin, J.D. Paraquat increases cyanide-insensitive respiration in murine lung epithelial cells by activating an NAD(P)H: paraquat oxidoreductase: Identification of the enzyme as thioredoxin reductase (2007), J. Biol. Chem., 282, 7939-7949.
[Matsuzaka 2005] Matsuzaka, Y.; Okamoto, K.; Mabuchi, T.; Iizuka, M.; Ozawa, A.; Oka, A.; Tamiya, G.; Kulski, J.K.; Inoko, H. Identification and characterization of novel variants of the thioredoxin reductase 3 new transcript 1 TXNRD3NT1 (2005), Mamm. Genome, 16, 41-49.
[Biterova 2005] Biterova, E.I.; Turanov, A.A.; Gladyshev, V.N.; Barycki, J.J. Crystal structures of oxidized and reduced mitochondrial thioredoxin reductase provide molecular details of the reaction mechanism (2005), Proc. Natl. Acad. Sci. USA, 102, 15018-15023.
[Sohn 2007] Sohn, K.C.; Jang, S.; Choi, D.K.; Lee, Y.S.; Yoon, T.J.; Jeon, E.K.; Kim, K.H.; Seo, Y.J.; Lee, J.H.; Park, J.K.; Kim, C.D. Effect of thioredoxin reductase 1 on glucocorticoid receptor activity in human outer root sheath cells (2007), Biochem. Biophys. Res. Commun., 356, 810-815.
[Kabuyama 2008] Kabuyama, Y.; Kitamura, T.; Yamaki, J.; Homma, M.K.; Kikuchi, S.; Homma, Y. Involvement of thioredoxin reductase 1 in the regulation of redox balance and viability of rheumatoid synovial cells (2008), Biochem. Biophys. Res. Commun., 367, 491-496.
[Watson 2008] Watson, W.H.; Heilman, J.M.; Hughes, L.L.; Spielberger, J.C. Thioredoxin reductase-1 knock down does not result in thioredoxin-1 oxidation (2008), Biochem. Biophys. Res. Commun., 368, 832-836.
[Inarrea 2007] Inarrea, P.; Moini, H.; Han, D.; Rettori, D.; Aguilo, I.; Alava, M.A.; Iturralde, M.; Cadenas, E. Mitochondrial respiratory chain and thioredoxin reductase regulate intermembrane Cu,Zn-superoxide dismutase activity: implications for mitochondrial energy metabolism and apoptosis (2007), Biochem. J., 405, 173-179.
[Selenius 2008] Selenius, M.; Fernandes, A.P.; Brodin, O.; Bjoernstedt, M.; Rundloef, A.K. Treatment of lung cancer cells with cytotoxic levels of sodium selenite: effects on the thioredoxin system (2008), Biochem. Pharmacol., 75, 2092-2099.
[Cheng 2007] Cheng, Z.; Arscott, L.D.; Ballou, D.P.; Williams, C.H. The relationship of the redox potentials of thioredoxin and thioredoxin reductase from Drosophila melanogaster to the enzymatic mechanism: reduced thioredoxin is the reductant of glutathione in Drosophila (2007), Biochemistry, 46, 7875-7885.
[Sroka 2007] Sroka, J.; Antosik, A.; Czyz, J.; Nalvarte, I.; Olsson, J.M.; Spyrou, G.; Madeja, Z. Overexpression of thioredoxin reductase 1 inhibits migration of HEK-293 cells (2007), Biol. Cell, 99, 677-687.
[Geisberger 2007] Geisberger, R.; Kiermayer, C.; Hoemig, C.; Conrad, M.; Schmidt, J.; Zimber-Strobl, U.; Brielmeier, M. B- and T-cell-specific inactivation of thioredoxin reductase 2 does not impair lymphocyte development and maintenance (2007), Biol. Chem., 388, 1083-1090.
[Kiermayer 2007] Kiermayer, C.; Michalke, B.; Schmidt, J.; Brielmeier, M. Effect of selenium on thioredoxin reductase activity in Txnrd1 or Txnrd2 hemizygous mice (2007), Biol. Chem., 388, 1091-1097.
[Yan 2007] Yan, H.; Harding, J.J.; Xing, K.; Lou, M.F. Revival of glutathione reductase in human cataractous and clear lens extracts by thioredoxin and thioredoxin reductase, in conjunction with alpha-crystallin or thioltransferase (2007), Curr. Eye Res., 32, 455-463.
[Rundloef 2007] Rundloef, A.; Fernandes, A.P.; Selenius, M.; Babic, M.; Shariatgorji, M.; Nilsonne, G.; Ilag, L.L.; Dobra, K.; Bjoernstedt, M. Quantification of alternative mRNA species and identification of thioredoxin reductase 1 isoforms in human tumor cells (2007), Differentiation, 75, 123-132.
[Stenbaek 2008] Stenbaek, A.; Hansson, A.; Wulff, R.P.; Hansson, M.; Dietz, K.J.; Jensen, P.E. NADPH-dependent thioredoxin reductase and 2-Cys peroxiredoxins are needed for the protection of Mg-protoporphyrin monomethyl ester cyclase (2008), FEBS Lett., 582, 2773-2778.
[Arias 2007] Arias, D.G.; Gutierrez, C.E.; Iglesias, A.A.; Guerrero, S.A. Thioredoxin-linked metabolism in Entamoeba histolytica (2007), Free Radic. Biol. Med., 42, 1496-1505.
[Bondareva 2007] Bondareva, A.A.; Capecchi, M.R.; Iverson, S.V.; Li, Y.; Lopez, N.I.; Lucas, O.; Merrill, G.F.; Prigge, J.R.; Siders, A.M.; Wakamiya, M.; Wallin, S.L.; Schmidt, E.E. Effects of thioredoxin reductase-1 deletion on embryogenesis and transcriptome (2007), Free Radic. Biol. Med., 43, 911-923.
[Arias 2008] Arias, D.G.; Carranza, P.G.; Lujan, H.D.; Iglesias, A.A.; Guerrero, S.A. Immunolocalization and enzymatic functional characterization of the thioredoxin system in Entamoeba histolytica (2008), Free Radic. Biol. Med., 45, 32-39.
[Cunnea 2007] Cunnea, P.; Fernandes, A.P.; Capitanio, A.; Eken, S.; Spyrou, G.; Bjoernstedt, M. Increased expression of specific thioredoxin family proteins; a pilot immunohistochemical study on human hepatocellular carcinoma (2007), Int. J. Immunopathol. Pharmacol., 20, 17-24.
[Rocha 2007] Rocha, E.R.; Tzianabos, A.O.; Smith, C.J. Thioredoxin reductase is essential for thiol/disulfide redox control and oxidative stress survival of the anaerobe Bacteroides fragilis (2007), J. Bacteriol., 189, 8015-8023.
[Takahata 2008] Takahata, M.; Tamura, T.; Abe, K.; Mihara, H.; Kurokawa, S.; Yamamoto, Y.; Nakano, R.; Esaki, N.; Inagaki, K. Selenite assimilation into formate dehydrogenase H depends on thioredoxin reductase in Escherichia coli (2008), J. Biochem., 143, 467-473.
[Hintze 2007] Hintze, K.J.; Katoh, Y.; Igarashi, K.; Theil, E.C. Bach1 repression of ferritin and thioredoxin reductase1 is heme-sensitive in cells and in vitro and coordinates expression with heme oxygenase1, beta-globin, and NADP(H) quinone (oxido) reductase1 (2007), J. Biol. Chem., 282, 34365-34371.
[Dammeyer 2008] Dammeyer, P.; Damdimopoulos, A.E.; Nordman, T.; Jimenez, A.; Miranda-Vizuete, A.; Arner, E.S. Induction of cell membrane protrusions by the N-terminal glutaredoxin domain of a rare splice variant of human thioredoxin reductase 1 (2008), J. Biol. Chem., 283, 2814-2821.
[Fritz-Wolf 2007] Fritz-Wolf, K.; Urig, S.; Becker, K. The structure of human thioredoxin reductase 1 provides insights into C-terminal rearrangements during catalysis (2007), J. Mol. Biol., 370, 116-127.
[Reyes 2008] Reyes, D.Y.; Zuber, P. Activation of transcription initiation by Spx: formation of transcription complex and identification of a Cis-acting element required for transcriptional activation (2008), Mol. Microbiol., 69, 765-779.
[Reichheld 2007] Reichheld, J.P.; Khafif, M.; Riondet, C.; Droux, M.; Bonnard, G.; Meyer, Y. Inactivation of thioredoxin reductases reveals a complex interplay between thioredoxin and glutathione pathways in Arabidopsis development (2007), Plant Cell, 19, 1851-1865.
[Yoo 2007] Yoo, M.H.; Xu, X.M.; Carlson, B.A.; Patterson, A.D.; Gladyshev, V.N.; Hatfield, D.L. Targeting thioredoxin reductase 1 reduction in cancer cells inhibits self-sufficient growth and DNA replication (2007), PLoS ONE, 2, e1112.
[Soerensen 2008] Soerensen, J.; Jakupoglu, C.; Beck, H.; Foerster, H.; Schmidt, J.; Schmahl, W.; Schweizer, U.; Conrad, M.; Brielmeier, M. The role of thioredoxin reductases in brain development (2008), PLoS ONE, 3, e1813.
[Zhang 2008b] Zhang, J.; Wang, H.; Peng, D.; Taylor, E.W. Further insight into the impact of sodium selenite on selenoenzymes: high-dose selenite enhances hepatic thioredoxin reductase 1 activity as a consequence of liver injury (2008), Toxicol. Lett., 176, 223-229.
[Sueoka 2009] Sueoka, K.; Yamazaki, T.; Hiyama, T.; Nakamoto, H. The NADPH thioredoxin reductase C functions as an electron donor to 2-Cys peroxiredoxin in a thermophilic cyanobacterium Thermosynechococcus elongatus BP-1 (2009), Biochem. Biophys. Res. Commun., 380, 520-524.
[Lacey 2008] Lacey, B.M.; Eckenroth, B.E.; Flemer, S.; Hondal, R.J. Selenium in thioredoxin reductase: a mechanistic perspective (2008), Biochemistry, 47, 12810-12821.
[Arner 2009] Arner, E.S. Focus on mammalian thioredoxin reductases--important selenoproteins with versatile functions (2009), Biochim. Biophys. Acta, 1790, 495-526.
[Zhang 2009] Zhang, Z.; Bao, R.; Zhang, Y.; Yu, J.; Zhou, C.Z.; Chen, Y. Crystal structure of Saccharomyces cerevisiae cytoplasmic thioredoxin reductase Trr1 reveals the structural basis for species-specific recognition of thioredoxin (2009), Biochim. Biophys. Acta, 1794, 124-128.
[Du 2009] Du, Y.; Wu, Y.; Cao, X.; Cui, W.; Zhang, H.; Tian, W.; Ji, M.; Holmgren, A.; Zhong, L. Inhibition of mammalian thioredoxin reductase by black tea and its constituents: implications for anticancer actions (2009), Biochimie, 91, 434-444.
[Volonte 2009] Volonte, D.; Galbiati, F. Inhibition of thioredoxin reductase 1 by caveolin 1 promotes stress-induced premature senescence (2009), EMBO Rep., 10, 1334-1340.
[Eriksson 2009] Eriksson, S.E.; Prast-Nielsen, S.; Flaberg, E.; Szekely, L.; Arner, E.S. High levels of thioredoxin reductase 1 modulate drug-specific cytotoxic efficacy (2009), Free Radic. Biol. Med., 47, 1661-1671.
[Ballal 2010] Ballal, A.; Manna, A.C. Control of thioredoxin reductase (trxB) transcription by SarA in Staphylococcus aureus (2010), J. Bacteriol., 192, 336-345.
[Greetham 2009] Greetham, D.; Grant, C.M. Antioxidant activity of the yeast mitochondrial one-Cys peroxiredoxin is dependent on thioredoxin reductase and glutathione in vivo (2009), Mol. Cell. Biol., 29, 3229-3240.
[Kirchsteiger 2009] Kirchsteiger, K.; Pulido, P.; Gonzalez, M.; Cejudo, F.J. NADPH thioredoxin reductase C controls the redox status of chloroplast 2-Cys peroxiredoxins in Arabidopsis thaliana (2009), Mol. Plant, 2, 298-307.
[Singh 2008] Singh, S.S.; Li, Y.; Ford, O.H.; Wrzosek, C.S.; Mehedint, D.C.; Titus, M.A.; Mohler, J.L. Thioredoxin reductase 1 expression and castration-recurrent growth of prostate cancer (2008), Transl. Oncol., 1, 153-157.
[Hondal 2011] Hondal, R.J.; Ruggles, E.L. Differing views of the role of selenium in thioredoxin reductase (2011), Amino Acids, 41, 73-89.
[Tibodeau 2009] Tibodeau, J.; Benson, L.; Isham, C.; Owen, W.; Bible, K. The anticancer agent chaetocin is a competitive substrate and inhibitor of thioredoxin reductase (2009), Antioxid. Redox Signal., 11, 1097-1106.
[Liu 2009] Liu, Z.B.; Shen, X. Thioredoxin reductase 1 upregulates MCP-1 release in human endothelial cells (2009), Biochem. Biophys. Res. Commun., 386, 703-708.
[Turanov 2010a] Turanov, A.A.; Kehr, S.; Marino, S.M.; Yoo, M.H.; Carlson, B.A.; Hatfield, D.L.; Gladyshev, V.N. Mammalian thioredoxin reductase 1: roles in redox homoeostasis and characterization of cellular targets (2010), Biochem. J., 430, 285-293.
[Damdimopoulou 2009] Damdimopoulou, P.E.; Miranda-Vizuete, A.; Arner, E.S.; Gustafsson, J.A.; Damdimopoulos, A.E. The human thioredoxin reductase-1 splice variant TXNRD1_v3 is an atypical inducer of cytoplasmic filaments and cell membrane filopodia (2009), Biochim. Biophys. Acta, 1793, 1588-1596.
[Singh 2009] Singh, D.V.; Misra, K. Curcuminoids as inhibitors of thioredoxin reductase: a receptor based pharmacophore study with distance mapping of the active site (2009), Bioinformation, 4, 187-192.
[Wagner 2010] Wagner, C.; Sudati, J.H.; Nogueira, C.W.; Rocha, J.B. In vivo and in vitro inhibition of mice thioredoxin reductase by methylmercury (2010), Biometals, 23, 1171-1177.
[Sorrentino 2011] Sorrentino, F.; Karioti, A.; Gratteri, P.; Rigobello, M.P.; Scutari, G.; Messori, L.; Bindoli, A.; Chioccioli, M.; Gabbiani, C.; Bergonzi, M.C.; Bilia, A.R. Hypericins and thioredoxin reductase: Biochemical and docking studies disclose the molecular basis for effective inhibition by naphthodianthrones (2011), Bioorg. Med. Chem., 19, 631-641.
[Mandal 2010] Mandal, P.K.; Seiler, A.; Perisic, T.; Koelle, P.; Banjac Canak, A.; Foerster, H.; Weiss, N.; Kremmer, E.; Lieberman, M.W.; Bannai, S.; Kuhlencordt, P.; Sato, H.; Bornkamm, G.W.; Conrad, M. System x(c)- and thioredoxin reductase 1 cooperatively rescue glutathione deficiency (2010), J. Biol. Chem., 285, 22244-22253.
[Lo 2009] Lo, Y.C.; Ko, T.P.; Su, W.C.; Su, T.L.; Wang, A.H. Terpyridine-platinum(II) complexes are effective inhibitors of mammalian topoisomerases and human thioredoxin reductase 1 (2009), J. Inorg. Biochem., 103, 1082-1092.
[Kapoor 2011] Kapoor, G.; Banyal, H. Purification and characterization of Plasmodium berghei thioredoxin reductase (2011), Asian-australas. J. Anim. Sci., 5, 145-152.
[Snider 2010] Snider, G.; Grout, L.; Ruggles, E.L.; Hondal, R.J. Methaneseleninic acid is a substrate for truncated mammalian thioredoxin reductase: implications for the catalytic mechanism and redox signaling (2010), Biochemistry, 49, 10329-10338.
[Oliveira 2010] Oliveira, M.A.; Discola, K.F.; Alves, S.V.; Medrano, F.J.; Guimaraes, B.G.; Netto, L.E. Insights into the specificity of thioredoxin reductase-thioredoxin interactions. A structural and functional investigation of the yeast thioredoxin system (2010), Biochemistry, 49, 3317-3326.
[Wulff 2011] Wulff, R.P.; Lundqvist, J.; Rutsdottir, G.; Hansson, A.; Stenbaek, A.; Elmlund, D.; Elmlund, H.; Jensen, P.E.; Hansson, M. The activity of barley NADPH-dependent thioredoxin reductase C is independent of the oligomeric state of the protein: tetrameric structure determined by cryo-electron microscopy (2011), Biochemistry, 50, 3713-3723.
[Arias 2012] Arias, D.G.; Regner, E.L.; Iglesias, A.A.; Guerrero, S.A. Entamoeba histolytica thioredoxin reductase: molecular and functional characterization of its atypical properties (2012), Biochim. Biophys. Acta, 1820, 1859-1866.
[Dai 2011] Dai, C.; Wang, M.H. Isolation and characterization of thioredoxin and NADPH-dependent thioredoxin reductase from tomato (Solanum lycopersicum) (2011), BMB Rep., 44, 692-697.
[Yuan 2010] Yuan, L.; Kim, H. Characterization of human cytosolic thioredoxin reductase by site-specific mutagenesis (2010), Bull. Korean Chem. Soc., 31, 3515-3516.
[Rackham 2011] Rackham, O.; Shearwood, A.M.; Thyer, R.; McNamara, E.; Davies, S.M.; Callus, B.A.; Miranda-Vizuete, A.; Berners-Price, S.J.; Cheng, Q.; Arner, E.S.; Filipovska, A. Substrate and inhibitor specificities differ between human cytosolic and mitochondrial thioredoxin reductases: Implications for development of specific inhibitors (2011), Free Radic. Biol. Med., 50, 689-699.
[Yang 2010b] Yang, X.; Ma, K. Characterization of a thioredoxin-thioredoxin reductase system from the hyperthermophilic bacterium Thermotoga maritima (2010), J. Bacteriol., 192, 1370-1376.
[Seo 2010] Seo, H.J.; Lee, Y.N. Characterization of Deinococcus radiophilus thioredoxin reductase active with both NADH and NADPH (2010), J. Microbiol., 48, 637-643.
[de Freitas 2011] de Freitas, A.S.; Rocha, J.B. Diphenyl diselenide and analogs are substrates of cerebral rat thioredoxin reductase: a pathway for their neuroprotective effects (2011), Neurosci. Lett., 503, 1-5.
[McCarver 2014] McCarver, A.C.; Lessner, D.J. Molecular characterization of the thioredoxin system from Methanosarcina acetivorans (2014), FEBS J., 281, 4598-7611.
[Qin 2015] Qin, H.; Liang, W.; Xu, Z.; Ye, F.; Li, X.; Zhong, L. Mechanistic insights into the inhibitory effects of palmitoylation on cytosolic thioredoxin reductase and thioredoxin (2015), Biochimie, 110, 25-35 .
[Wang 2013] Wang, P.; Wu, Y.; Li, X.; Ma, X.; Zhong, L. Thioredoxin and thioredoxin reductase control tissue factor activity by thiol redox-dependent mechanism (2013), J. Biol. Chem., 288, 3346-3358 .
[Kashima 2003] Kashima, Y.; Ishikawa, K. A hyperthermostable novel protein-disulfide oxidoreductase is reduced by thioredoxin reductase from hyperthermophilic archaeon Pyrococcus horikoshii (2003), Arch. Biochem. Biophys., 418, 179-185 .
[Jung 2020] Jung, H.-C.; Lim , J.K.; Yang, T.-J.; Kang, S.G.; Lee, H.S. Direct electron transfer between the frhAGB-encoded hydrogenase and thioredoxin reductase in the nonmethanogenic archaeon Thermococcus onnurineus NA1 (2020), Appl. Environ. Microbiol., 86, e02630-19 .
[Ren 2018] Ren, X.; Zou, L.; Lu, J.; Holmgren, A. Selenocysteine in mammalian thioredoxin reductase and application of ebselen as a therapeutic (2018), Free Radic. Biol. Med., 127, 238-247 .
[Cao 2020] Cao, X.; Lilla, S.; Cao, Z.; Pringle, M.A.; Oka, O.B.V.; Robinson, P.J.; Szmaja, T.; van Lith, M.; Zanivan, S.; Bulleid, N.J. The mammalian cytosolic thioredoxin reductase pathway acts via a membrane protein to reduce ER-localised proteins (2020), J. Cell Sci., 133, jcs241976 .
[Mikheyeva 2019] Mikheyeva, I.; Thomas, J.; Kolar, S.; Corvaglia, A.; Gaia, N.; Leo, S.; Francois, P.; Liu, G.; Rawat, M.; Cheung, A. YpdA, a putative bacillithiol disulfide reductase, contributes to cellular redox homeostasis and virulence in Staphylococcus aureus (2019), Mol. Microbiol., 111, 1039-1056 .
[Cejudo 2021] Cejudo, F.J.; Gonzalez, M.C.; Perez-Ruiz, J.M. Redox regulation of chloroplast metabolism (2021), Plant Physiol., 186, 9-21 .
[Kameritsch 2021] Kameritsch, P.; Singer, M.; Nuernbergk, C.; Rios, N.; Reyes, A.M.; Schmidt, K.; Kirsch, J.; Schneider, H.; Mueller, S.; Pogoda, K.; Cui, R.; Kirchner, T.; de Wit, C.; Lange-Sperandio, B.; Pohl, U.; Conrad, M.; Radi, R.; Beck, H. The mitochondrial thioredoxin reductase system (TrxR2) in vascular endothelium controls peroxynitrite levels and tissue integrity (2021), Proc. Natl. Acad. Sci. USA, 118, e1921828118 .